an S-substituted L-cysteine = a thiol + 2-aminoprop-2-enoate
Rhea reaction RHEA:43024

Left side:
- an S-substituted L-cysteine [S-substituted L-cysteine zwitterion]: CHEBI:58717; formula C3H6NO2SR, charge 0; SMILES *SC[C@H]([NH3+])C(=O)[O-]
Right side:
- a thiol [thiol]: CHEBI:29256; formula HSR, charge 0; SMILES *S
- 2-aminoprop-2-enoate [2-ammonioprop-2-enoate]: CHEBI:76565; formula C3H5NO2, charge 0; SMILES C=C([NH3+])C(=O)[O-]
Reaction SMILES (left to right): *SC[C@H]([NH3+])C(=O)[O-]>>*S.C=C([NH3+])C(=O)[O-]
Status: approved, chemically balanced.
Cross-references: MetaCyc RXN-15582
Comment: RHEA:43024 part of RHEA:18121
General form of 7 reaction(s):
- an S-alkyl-L-cysteine = an alkyl thiol + 2-aminoprop-2-enoate (RHEA:43016)
- L,L-cystathionine = L-homocysteine + 2-aminoprop-2-enoate (RHEA:43020)
- S-(1-hydroxy-3-methylhexan-3-yl)-L-cysteine = 3-methyl-3-sulfanylhexan-1-ol + 2-aminoprop-2-enoate (RHEA:64764)
- S-3-(hexan-1-ol)-L-cysteine = 3-sulfanyl-1-hexanol + 2-aminoprop-2-enoate (RHEA:64768)
- S-(4-hydroxy-3-methylbutan-2-yl)-L-cysteine = 2-methyl-3-sulfanylbutan-1-ol + 2-aminoprop-2-enoate (RHEA:64772)
- 3-sulfanylpentan-1-ol-L-cysteine = 3-sulfanyl-1-pentanol + 2-aminoprop-2-enoate (RHEA:64776)
- S-benzyl-L-cysteine = benzylthiol + 2-aminoprop-2-enoate (RHEA:64780)

Literature: PMID:20306345, PMID:721818
